nitrite oxidation

2 reactions in ModelSEED biochemistry, ordered through shared intermediates.

1. nitrate reductase (cytochrome c) (rxn20694): H2O + Nitrite + Cytochromes-C-Oxidized <=> 3 H+ + Nitrate + Cytochromes-C-Reduced. EC 1.7.2.-
2. nitrate reductase (cytochrome c) (rxn46891): 3 H+ [inside] + Nitrate [inside] + 2 Cytochromes-C-Reduced [outside] <=> H2O [inside] + Nitrite [inside] + 2 Cytochromes-C-Oxidized [outside]

Classes: Chemoautotrophic Energy Metabolism; Electron Transfer; Generation of Precursor Metabolite and Energy